Increase, Oxidative DNA damage leads to Inadequate DNA repair
Key event relationship 1909, AOP-Wiki
Upstream event: Increase, Oxidative DNA damage
Downstream event: Inadequate DNA repair

Taxa (evidence): human (moderate), mouse (moderate), rat (low)
Life stages: All life stages (moderate)
Sex: Unspecific (moderate)

Part of:
- Oxidative DNA damage leading to chromosomal aberrations and mutations (AOP 296)
- Increase in reactive oxygen species leading to growth inhibition via oxidative DNA damage and cell cycle disruption (AOP 324)
- Increase in reactive oxygen species leading to growth inhibition via oxidative DNA damage and cell death (AOP 325)
- Deposition of energy leading to occurrence of cataracts (AOP 478)
- Excessive reactive oxygen species leading to growth inhibition via oxidative DNA damage (AOP 602)

Description:
Oxidative DNA lesions are present in the cell at steady state due to low levels of reactive oxygen species (ROS) and other free radicals generated by endogenous processes involving redox reactions. The most prominent examples of oxidative DNA lesions include 7, 8-dihydro-8oxo-deoxyGuanine (8-oxo-dG), 2,6-diamino-4-hydroxy-5-formamidopyrimidine (FaPydG), and thymidine glycol (Tg). Under homeostatic conditions, cells are able to regulate the level of free radicals and readily repair oxidized DNA bases using basal repair mechanisms to prevent irreversible damage (Swenberg et al., 2011). Oxidative DNA lesions are mainly repaired by base excision repair (BER) initiated by DNA glycosylases such as oxoguanine glycosylase 1 (OGG1), endonuclease III homologue 1 (NTH1), and Nei-like DNA glycosylases (NEIL 1/2), which detect and remove damaged bases. Abasic sites are then cleaved by endonucleases or lyases, resulting in transient single-strand breaks (SSB) that enter either short-patch or long-patch repair. Nucleotide excision repair (NER) and single-strand base repair is also involved in repairing oxidized bases to a lesser extent (Shafirovich et al., 2016; Hedge et al., 2012). Increase in free radicals or exposure to oxidizing agents can increase the level of oxidative DNA lesions and overwhelm the repair pathways, compromising the quality of repair. If the repair mechanisms are compromised, oxidative lesions may accumulate (insufficient repair) and cause incorrect base pairing during replication or incomplete repair (indicated by accumulation of repair intermediates) (Markkanen, 2017).

Evidence collection:
The strategy for collating the evidence to support the relationship is described in Kozbenko et al 2022. Briefly, a scoping review methodology was used to prioritize studies based on a population, exposure, outcome, endpoint statement.

Weight of evidence:
Overall Weight of Evidence: Moderate
Inadequate repair of oxidative lesions is indicated by an increase in oxidative lesions above background, activation of repair enzymes, increase in repair intermediates (abasic sites and SSBs), and incorrect base insertion opposite lesion during replication (lesion bypass by translesion DNA synthesis).

Biological plausibility:
The mechanism of repair of oxidative DNA lesions in humans is well-established and numerous literature reviews are available on this topic (Berquist and Wilson III, 2012; Cadet and Wagner, 2013). As described above, oxidative DNA lesions are mostly repaired via BER and, to a lesser extent, NER. Previous studies have reported thresholded dose-response curves in oxidative DNA damage and attributed these observations to exceeded repair capacity at the inflection point on the curve (Gagne et al., 2012; Seager et al., 2012). In vivo, increase and accumulation of oxidative DNA lesions despite the activation of BER have been observed following chemical exposures, demonstrating insufficient repair of oxidative DNA lesions past a certain level (Ma et al., 2008).
OGG1 and NTH1, the glycosylases that initiate the BER of 8-oxo-dG and thymine glycol (Tg) lesions, respectively, are bifunctional, containing both glycosylase and lyase activities. The glycosylase removes the oxidized guanine by cleaving the glycosidic bond, giving rise to an apurinic site. The lyase then cleaves the phosphodiester bond 5’ to the AP site; a transient SSB is created for further processing in BER (Delaney et al., 2012). Abasic sites created by OGG1 and other glycosylases are also processed by apuric/apyrimidinic endonucleases (APE1) to create the 5’ nick (Allgayer et al., 2016). The repair process can be inhibited when non-DSB oxidative DNA damage results in altered nuclease or glycosylase activity, making the area resistant to repair following radiation exposure (Georgakilas et al., 2013).
Previous studies have demonstrated that an imbalance in any one of the multiple steps of BER can lead to an accumulation of repair intermediates and failed repair. Given that OGG1 is relatively slower in releasing its catalytic product than other glycosylases, it is highly likely that a disproportionate increase in oxidative DNA lesions compared to the level of available OGG1 would lead to an imbalance between lesions and the initiating step of BER (Brenerman et al., 2014). Accumulation of oxidative lesions would be observed as a result. Moreover, studies have reported accumulation of SSB due to OGG1 and NTH1 overexpression, demonstrating that the imbalanced lyase activity generates excessive SSB intermediates (Yang et al., 2004; Yoshikawa et al., 2015; Wang et al., 2018).
Increases in oxidative lesions may produce more lesions and repair intermediates in close proximity to each other. Previous studies in mammalian cell extracts have reported reduction in repair efficiency when oxidative lesions are in tandem or opposite each other. For example, OGG1 showed reduced binding to 8-oxo-dG near an AP site incision. Furthermore, the OGG1-8-oxo-dG complex has been observed to hinder the repair of neighbouring AP site incision, delaying the completion of BER; this interaction between BER enzymes has been suggested to cause an accumulation of oxidative lesions and repair intermediates (Pearson et al., 2004; Budworth et al., 2005; Bellon et al., 2009; Yoshikawa et al., 2015; Sharma et al., 2016; Georgakilas et al., 2013).
If oxidative lesions persist in the genome due to insufficient repair, incorrect base insertion opposite unrepaired oxidative DNA lesions may occur during replication. This is a well-established event. For example, 8-oxo-dG and FaPydG, the two most prominent oxidative DNA lesions, are able to form base pairs with dATP, giving rise to G:C→T:A transversions after subsequent DNA synthesis (Freudenthal et al., 2013; Gehrke et al., 2013; Markkanen, 2017). Replicative DNA polymerases such as DNA polymerase α, δ, and ε (pol α, δ, ε) have a poor ability to extend the DNA strand past 8-oxo-dG:dCTP base pairs and may cause replication to stall or incorrectly insert dATP opposite 8-oxo-dG (Hashimoto et al., 2004; Markkanen et al., 2012). In stalled replication forks, repair polymerases may be recruited to perform translesion DNA synthesis (TLS). Human Y-family DNA polymerases (Rev 1, pol κ, ι, and η) are DNA repair polymerases mainly involved in TLS in stalled replication forks. However, TLS is not free of error and its accuracy differs for each repair polymerase. For example, it is known that pol κ and η perform TLS across 8-oxo-dG and preferentially insert dATP opposite the lesion, generating G:C→T:A transversions. The error-prone nature of bypassing unrepaired oxidative lesions has been described in many previous studies and reviews (Greenberg, 2012; Maddukuri et al., 2014; Taggart et al., 2014; Shah et al., 2018). There is also risk associated with repairing the lesions, that the process could lead to increased genomic instability and mutation potential. A balance needs to be achieved between the risk posed by repair and that by residual oxidative damage (Poetsch, 2020).
Repair by OGG1 requires 8-oxo-dG:dC base pairing, thus, it is unable to repair 8-oxo-dG:dA mispairing in newly synthesized strands. The repair of 8-oxo-dG:dA base pairs post-replication is performed by MUT Y homologue, MYH, an adenine DNA glycosylase. However, the removal of dA instead of the damaged guanine may lead to futile cycles of BER because: 1) another dA is often inserted opposite the lesion, or 2) BER ligases have a poor ability of ligating the 3’end of dC opposite 8-oxo-dG (Hashimoto et al., 2004; Caglayan and Wilson, 2015). Accumulated 8-oxo-dG may be more resistant to repair post-replication due to this futile BER.

Empirical evidence:
Example in vitro studies demonstrating dose and temporal concordance, or essentiality
- Human normal hepatocytes (HL-7702) were exposed to N,N-dimethylformamide for 24 hours at increasing concentrations (C. Wang et al., 2016)
- Concentration-dependent increase in ROS was observed; the increase was statistically significant compared to control at all concentrations (6.4, 16, 40, 100 mM)
- No significant increase in 8-oxodG was observed until the highest two concentrations (40 and 100 mM) indicating insufficient repair at these concentrations
- Significant up-regulation of excision repair genes (XRCC2 and XRCC3) occurred at 6.4 and 16 mM, below the concentrations that significantly induced 8-oxodG, supporting sufficient DNA repair at these low concentrations.
- These results demonstrate that repair is sufficient at low concentrations (rapidly removing 8-oxodG) and not until higher concentrations is repair overwhelmed (i.e., insufficient), where 8-oxo-dG significantly increases.
- AS52 Chinese hamster ovary cells (wild type and OGG1-overexpressing (OGG1+)) were exposed to varying doses of ultraviolet A (UVA) radiation (Dahle et al., 2008)
- Formamidopyrimidine glycosylase (Fpg)-sensitive sites were quantified using alkaline elution after increasing repair times (0, 1, 2, 3, 4 h) following 100 kJ/m2 UVA irradiation
- OGG1-overexpressing AS52 cells (OGG1+): Fpg-sensitive sites reduced to 71% within half an hour and down to background levels at 4h
- Wild type AS52 cells: at 4h, 70% of the Fpg-sensitive sites remained, indicating accumulation of oxidative lesions
- The above results demonstrated that excess OGG1 was able to prevent the accumulation of oxidative lesions, while the amount of OGG1 in wild type was insufficient to handle the amount of lesions induced by the same magnitude of UVA irradiation.
- Mutations in the Gpt gene was quantified in both wild type and OGG1+ cells by sequencing after 13-15 days following 400 kJ/m2 UVA irradiation
- G:C→T:A mutations in UVA-irradiated OGG1+ cells were completely eliminated (thus, repair was sufficient when repair overexpressed).
- G:C→T:A mutation frequency in wild type cells increased from 1.8 mutants/million cells to 3.8 mutants/million cells following irradiation – indicating incorrect repair or lack of repair of accumulated 8-oxo-dG.
- The above result also demonstrates the essentiality of 8-oxo-dG formation in the oxidative DNA damage-induced G to T transversion mutations.
- HL-60 human leukemia cells were irradiated with X-rays at a rate of 0.5 Gy/min for increasing durations (i.e., increasing doses). 8-OHdG levels were quantified by HPLC as number of 8-OHdG per 106 deoxyguanosine (Li et al., 2013)
- No increase in 8-OHdG was observed up to 2 Gy (sufficient repair at low doses), above which the level of lesions increased linearly up to 20 Gy (insufficient repair)
- This thresholded dose-response curve, indicative of overwhelmed repair processes, was also observed in mouse liver in the same study described below.
In vivo studies demonstrating dose or time concordance
- Two groups of 5-week-old C57BL/6J mice were exposed to increasing doses of X-rays at a rate of 0.5 Gy/min (200 kV, 12 mA). The livers were collected from one group immediately after exposure and urine samples were collected over 24 hours following irradiation in the second group of mice (Li et al., 2013).
- 8-OHdG in the mouse liver DNA were quantified by HPLC and expressed as 8-OHdG per 106 deoxyguanosine
- Between 0 and 0.5 Gy, no increase in lesions was observed
- Between 0.5 and 30 Gy, a linear dose-response in 8-OHdG was observed
- The thresholded dose-response curve was concordant in the urine samples; no increase in urinary 8-OHdG (8-OHdG/creatinine (ng/mg)) was observed between 0 and 0.1 Gy but between 0.1 and 5 Gy, the number of lesions increased linearly with dose
- Male Sprague-Dawley rats were fed 0.5 mmol aniline/kg/day for 30 days. Genomic DNA, nuclear extracts, and mitochondrial extracts were collected from spleen tissues (Ma et al., 2008).
- 8-OHdG was quantified using enzyme-linked immunosorbent assay (ELISA) on digested genomic DNA. There was a significant 2.8-fold increase in lesions in aniline-fed rats than in control rats.
- Both the nuclear extracts and mitochondrial extracts were tested for OGG1 activity, where 1.32-fold and 1.15-fold increase in enzyme activity (both significant; p<0.05) were observed in the respective extracts of aniline-treated rats.
- The OGG1 enzyme content in the extracts was detected using Western blotting; the increase in OGG1 content in aniline-treated rats was consistent with the OGG1 activity assay.
- Despite the increase in OGG1 enzyme content and activity, the quantity of 8-OHdG increased.
- Together, these results demonstrate that repair is sufficient at low concentrations because 8-oxodG adducts are rapidly removed. At higher concentrations, 8-oxo-dG begins to significantly increase indicating repair is overwhelmed (i.e., insufficient).
-
Two groups of C57BL/6J mice received lens-specific irradiation in vivo with 3 mJ/cm2 UVB a week apart, with one group being sacrificed 7 days after exposure and the other sacrificed immediately. Immunofluorescence was used to observe cyclobutane pyrimidine dimers (CPD) (Mesa & Bassnett, 2013).
-
Exposed lenses showed a 25% decrease in cyclobutane pyrimidine dimer levels seven days post-exposure.

Uncertainties and inconsistencies:
Although the dual functionality of OGG1 as a glycosylase and lyase has been widely accepted and demonstrated experimentally, there are studies showing that the cleavage of phosphodiester bond 5’ to the lesion is mainly performed by apurinic endonuclease 1 (APE1) (Allgayer et al., 2016; R. Wang et al., 2018). In some cases, APE1 may be the main factor driving the accumulation of BER intermediates. Some studies suggest that OGG1 is involved in the repair of non-transcribed strands and is not required for transcription-coupled repair of 8-oxo-dG; Le Page et al. reported efficient repair of 8-oxo-dG in the transcribed sequence in Ogg1 knockout mouse cells (Le Page et al., 2000). Moreover, the repair of 8-oxo-dG is also affected by the neighbouring sequence; the position of the lesions may have a negative effect on repair efficiency (Pastoriza-Gallego et al., 2007). We note that the study by Allgayer et al. was investigating the fate and effect of 8-oxo-dG during transcription; repair mechanism may vary by situation and availability of repair enzymes at the time.

Known modulating factors:
N/A
Modulating Factor (MF) | MF Specification | Effect(s) on the KER | Reference(s)
| | |

Quantitative understanding:
The precise relationship between levels of oxidative DNA lesions and when repair can be considered inadequate have not been fully defined; this relationship will very likely differ between cell types and tissues and, thus, difficult to define. There are computational models of repair kinetics of 8-oxo-dG.
Sokhansanj and Wilson III [2004] applied a quantitative model of BER and the literature value for the rate of formation of endogenous 8-oxo-dG to investigate the rate of clearance of BER repair intermediates (Sokhansanj and Wilson III, 2004).
- The BER model used Michaelis-Menten enzyme kinetics and included the activities of OGG1, AP lyases, polymerases, and ligases.
- The model assumed the formation rate of endogenous oxidative lesions to be 500 8-oxo-dG/day
- Based on the above, it was estimated that following a sudden spike in 8-oxo-dG up to 20,000 8-oxo-dG/cell, the total level of repair intermediates would return to baseline within 4000 seconds (less than 1 hour)
- This model also assumed that OGG1 was available in excess
- When APE1 (AP site endonuclease) is present, glycosylase reaction kinetics of OGG1(a bifunctional glycosylase/lyase) was observed to increase
- Suggested to be due to the coordinated action of the two enzymes
- A 10-fold reduction in OGG1 kinetics led to 10-fold increase in 8-oxo-dG, while no other repair intermediates increased.

Feedback loops:
N/A

Taxonomic applicability:
This KER is plausible in all life stages, sexes, and organisms with DNA. The majority of the evidence is from in vivo mice studies of all ages with no specification on sex. No in vitro evidence was found to support the relationship.

References:
Allgayer, J., Kitsera, N., Bartelt, S., Epe, B., Khobta, A. (2016), Widespread transcriptional gene inactivation initiated by a repair intermediate of 8-oxoguanine, Nucleic Acids Res, 44:7267-7280.
Bellon, S., Shikazono, N., Cunniffe, S., Lomax, M., O’Neill, P. (2009), Processing of thymine glycol in a clustered DNA damage site: mutagenic or cytotoxic, Nucleic Acids Res, 37:4430-4440.
Berquist, B., Wilson III, D. (2012), Pathways for Repairing and Tolerating the Spectrum of Oxidative DNA Lesions, Cancer Lett, 327:61-72.
Brenerman, B., Illuzzi, J., Wilson III, D. (2014), Base excision repair capacity in informing healthspan, Carcinogenesis, 35:2643-2652.
Budworth, H., Matthewman, G., O’Neill, P., Dianov, G. (2005), Repair of Tandem Base Lesions in DNA by Human Cell Extracts Generates Persisting Single-strand Breaks, J Mol Biol, 351:1020-1029.
Cadet, J., Wagner, J.R. (2013), DNA Base Damage by Reactive Oxygen Species, Oxidizing Agents, and UV Radiation, Cold Spring Harb Perspect Biol, 5:a012559.
Caglayan, M., Wilson, S. (2015), Oxidant and environmental toxicant-induced effects compromise DNA ligation during base excision DNA repair, DNA Repair, 35:85-89.
Dahle, J., Brunborg, G., Svendsrud, D., Stokke, T., Kvam, E. (2008), Overexpression of human OGG1 in mammalian cells decreases ultraviolet A induced mutagenesis, Cancer Lett, 267:18-25.
Delaney, S., Jarem, D., Volle, C., Yennie, C. (2012), Chemical and Biological Consequences of Oxidatively Damaged Guanine in DNA, Free Radic Res, 46:420-441.
Freudenthal, B., Beard, W., Wilson, S. (2013), DNA polymerase minor groove interactions modulate mutagenic bypass of a templating 8-oxoguanine lesion., Nucleic Acids Res, 41:1848-1858.
Gagne, J., Rouleau, M., Poirier, G. (2012), PARP-1 Activation— Bringing the Pieces Together, Science, 336:678-279.
Gehrke, T., Lischke, U., Gasteiger, K., Schneider, S., Arnold, S., Muller, H., Stephenson, D., Zipse, H., Carell, T. (2013), Unexpected non-Hoogsteen–based mutagenicity mechanism of FaPy-DNA lesions, Nat Chem Biol, 9:455-461.
Greenberg, M. (2012), Purine Lesions Formed in Competition With 8-Oxopurines From Oxidative Stress, Acc Chem Res, 45:588-597.
Georgakilas, A., P. O'Neill, and R. Stewart. (2013), “Induction and repair of clustered DNA lesions: What do we know so far?”, Radiation Research, Vol.180/1, Radiation Research Society, Indianapolis, https://doi.org/10.1667/RR3041.1.
Hashimoto, K., Tominaga, Y., Nakabeppu, Y., Moriya, M. (2004), Futile short-patch DNA base excision repair of adenine:8-oxoguanine mispair, Nucleic Acids Res, 32:5928-5934.
Hegde, M. L. et al. (2012). “Oxidized base damage and single-strand break repair in mammalian genomes: role of disordered regions and posttranslational modifications in early enzymes”, Progress in molecular biology and translational science, 110, 123–153, https://doi.org/10.1016/B978-0-12-387665-2.00006-7
Kozbenko, T. et al. (2022), “Deploying elements of scoping review methods for adverse outcome pathway development: a space travel case example”, International Journal of Radiation Biology, 1–12. https://doi.org/10.1080/09553002.2022.2110306
Le Page, F., Klunglund, A., Barnes, D., Sarasin, A., Boiteux, S. (2000), Transcription coupled repair of 8-oxoguanine in murine cells: The Ogg1 protein is required for repair in nontranscribed sequences but not in transcribed sequences, Proc Natl Acad Sci USA, 97:8397-8402.
Li, Y., Song, M., Kasai, H., Kawai, K. (2013), Generation and threshold level of 8-OHdG as oxidative DNA damage elicited by low dose ionizing radiation, Genes Environ, 35:88-92.
Ma, H., Wang, J., Abdel-Rahman, S., Boor, P., Firoze, M. (2008), Oxidative DNA damage and its repair in rat spleen following subchronic exposure to aniline, Toxicol Appl Pharmacol, 233:247-253.
Maddukuri, L., Ketkar, A., Eddy, S., Zafar, M., Eoff, R. (2014), The Werner syndrome protein limits the error-prone 8-oxo-dG lesion bypass activity of human DNA polymerase kappa, Nucleic Acids Res, 42:12027-12040.
Markkanen, E. (2017), Not breathing is not an option: How to deal with oxidative DNA damage, DNA Repair, 59:82-105.
Markkanen, E., Castrec, B., Vilani, G., Hubscher, U. (2012), A switch between DNA polymerases δ and λ promotes error-free bypass of 8-oxo-G lesions, Proc Natl Acad Sci USA, 27:931-940.
Mesa, R. and S. Bassnett. (2013), “UV-B-induced DNA damage and repair in the mouse lens”, Investigative Ophthalmology and Visual Science, Vol.54/10, Association for Research in Vision and Ophthalmology, Rockville, https://doi.org/10.1167/iovs.13-12644.
Pastoriza-Gallego, M., Armier, J., Sarasin, A. (2007), Transcription through 8-oxoguanine in DNA repair-proficient and Csb−/Ogg1− DNA repair-deficient mouse embryonic fibroblasts is dependent upon promoter strength and sequence context, Mutagenesis, 22:343-351.
Pearson, C., Shikazono, N., Thacker, J., O’Neill, P. (2004), Enhanced mutagenic potential of 8-oxo-7,8-dihydroguanine when present within a clustered DNA damage site, Nucleic Acids Res, 32:263-270.
Poetsch, A. (2020), “The genomics of oxidative DNA damage, repair, and resulting mutagenesis”, Computational and Structural Biotechnology Journal, Vol.18, Elsevier, Amsterdam, https://doi.org/10.1016/j.csbj.2019.12.013.
Seager, A., Shah, U., Mikhail, J., Nelson, B., Marquis, B., Doak, S., Johnson, G., Griffiths, S., Carmichael, P., Scott, S., Scott, A., Jenkins, G. (2012), Pro-oxidant Induced DNA Damage in Human Lymphoblastoid Cells: Homeostatic Mechanisms of Genotoxic Tolerance, Toxicol Sci, 128:387-397.
Shafirovich, V., Kropachev, K., Anderson, T., Li, Z., Kolbanovskiy, M., Martin, B., Sugden, K., Shim, Y., Min, J., Ceacintov, N. (2016), Base and Nucleotide Excision Repair of Oxidatively Generated Guanine Lesions in DNA, J Biol Chem, 291:5309-5319.
Shah, A., Gray, K., Figg, N., Finigan, A., Starks, L., Bennett, M. (2018), . Defective Base Excision Repair of Oxidative DNA Damage in Vascular Smooth Muscle Cells Promotes Atherosclerosis, Circulation, 138:1446-1462.
Sharma, V., Collins, L., Chen, T., Herr, N., Takeda, S., Sun, W., Swenberg, J., Nakamura, J. (2016), Oxidative stress at low levels can induce clustered DNA lesions leading to NHEJ mediated mutations, Oncotarget, 7:25377-25390.
Sokhansanj, B., Wilson III, D. (2004), Oxidative DNA damage background estimated by a system model of base excision repair, Free Rad Biol Med, 37:433-427.
Swenberg, J., Lu, K., Moeller, B., Gao, L., Upton, P., Nakamura, J., Starr, T. (2011), Endogenous versus Exogenous DNA Adducts: Their Role in Carcinogenesis, Epidemiology, and Risk Assessment, Toxicol Sci, 120:S130-S145.
Taggart, D., Fredrickson, S., Gadkari, V., Suo, Z. (2014), Mutagenic Potential of 8-Oxo-7,8-dihydro-2′-deoxyguanosine Bypass Catalyzed by Human Y-Family DNA Polymerases, Chem Res Toxicol, 27:931-940.
Wang, C., Yang, J., Lu, D., Fan, Y., Zhao, M., Li, Z. (2016), Oxidative stress-related DNA damage and homologous recombination repairing induced by N,N-dimethylformamide , J Appl Toxicol, 36:936-945.
Wang, R., Li, C., Qiao, P., Xue, Y., Zheng, X., Chen, H., Zeng, X., Liu, W., Boldogh, I., Ba, X. (2018), OGG1-initiated base excision repair exacerbates oxidative stress-induced parthanatos, Cell Death and Disease, 9:628.
Yang, N., Galick, H., Wallace, S. (2004), Attempted base excision repair of ionizing radiation damage in human lymphoblastoid cells produces lethal and mutagenic double strand breaks, DNA Repair, 3:1323-1334.
Yoshikawa, Y., Yamasaki, A., Takatori., K., Suzuki, M., Kobayashi, J., Takao, M., Zhang-Akiyama, Q. (2015), Excess processing of oxidative damaged bases causes hypersensitivity to oxidative stress and low dose rate irradiation, Free Radic Res, 49:1239-1248.